Nair2015 - Interaction between neuromodulators via GPCRs - Effect on cAMP/PKA signaling (D1 Neuron) (BioModels BIOMD0000000635) (part 1 of 3)

Organism: Mus musculus
Publication: PMID 26468202
Annotated as: GO:0004016, GO:0004930, GO:0007212, GO:0090494

Nair2015 - Interaction between neuromodulators via GPCRs - Effect on cAMP/PKA signaling (D1 Neuron)
This model is described in the article:
Sensing Positive versus Negative Reward Signals through Adenylyl Cyclase-Coupled GPCRs in Direct and Indirect Pathway Striatal Medium Spiny Neurons.
Nair AG, Gutierrez-Arenas O, Eriksson O, Vincent P, Hellgren Kotaleski J.
J. Neurosci. 2015 Oct; 35(41): 14017-14030
Abstract:
Transient changes in striatal dopamine (DA) concentration are considered to encode a reward prediction error (RPE) in reinforcement learning tasks. Often, a phasic DA change occurs concomitantly with a dip in striatal acetylcholine (ACh), whereas other neuromodulators, such as adenosine (Adn), change slowly. There are abundant adenylyl cyclase (AC) coupled GPCRs for these neuromodulators in striatal medium spiny neurons (MSNs), which play important roles in plasticity. However, little is known about the interaction between these neuromodulators via GPCRs. The interaction between these transient neuromodulator changes and the effect on cAMP/PKA signaling via Golf- and Gi/o-coupled GPCR are studied here using quantitative kinetic modeling. The simulations suggest that, under basal conditions, cAMP/PKA signaling could be significantly inhibited in D1R+ MSNs via ACh/M4R/Gi/o and an ACh dip is required to gate a subset of D1R/Golf-dependent PKA activation. Furthermore, the interaction between ACh dip and DA peak, via D1R and M4R, is synergistic. In a similar fashion, PKA signaling in D2+ MSNs is under basal inhibition via D2R/Gi/o and a DA dip leads to a PKA increase by disinhibiting A2aR/Golf, but D2+ MSNs could also respond to the DA peak via other intracellular pathways. This study highlights the similarity between the two types of MSNs in terms of high basal AC inhibition by Gi/o and the importance of interactions between Gi/o and Golf signaling, but at the same time predicts differences between them with regard to the sign of RPE responsible for PKA activation.Dopamine transients are considered to carry reward-related signal in reinforcement learning. An increase in dopamine concentration is associated with an unexpected reward or salient stimuli, whereas a decrease is produced by omission of an expected reward. Often dopamine transients are accompanied by other neuromodulatory signals, such as acetylcholine and adenosine. We highlight the importance of interaction between acetylcholine, dopamine, and adenosine signals via adenylyl-cyclase coupled GPCRs in shaping the dopamine-dependent cAMP/PKA signaling in striatal neurons. Specifically, a dopamine peak and an acetylcholine dip must interact, via D1 and M4 receptor, and a dopamine dip must interact with adenosine tone, via D2 and A2a receptor, in direct and indirect pathway neurons, respectively, to have any significant downstream PKA activation.

Compartments: Spine (size 1e-15) GO:0044309

Species
- GaiGTP: symbol mwa2c44a01_28c9_4dbd_b034_364f9b5b6cc3; initial 2.35625; CHEBI:15996; UniProt B2RSH2 Gnai1
- GaolfGDP: symbol mwfed0682b_39f1_4b09_94e8_c45a51744092; initial 0.00514745; CHEBI:17552; UniProt Q8CGK7 Gnal
- Gbgolf: symbol mwaf471bc1_f98a_4115_b0ee_45c189ea20b5; initial 107.875; UniProt P62874 Gnb1. The Gs protein is thought to be homologous to the Golf protein complex. Beta1 is listed because no information was provided on the specific beta subunit used.
- GaolfGTP: symbol mw8e34c23f_1891_4dc9_8f97_dc2f12a1706c; initial 1.1394; CHEBI:15996; UniProt Q8CGK7 Gnal
- D1RDAGolf: symbol mw6b2f1c44_e0be_4406_bcef_ad5061d519e4; initial 3.70189; CHEBI:18243; UniProt Q61616 Drd1; UniProt P62874 Gnb1; UniProt Q8CGK7 Gnal; UniProt P63213 Gng2. The Golf is made up of the alpha, beta, and gamma subunits. The beta and gamma subunits of the Gs protein are used because Gs is homologous to the Golf protein, and Gbolf anf Ggolf could not be found.
- Golf: symbol mw351f6cee_3e64_4b8e_8e60_24b1aca99a92; initial 1102.53; UniProt P62874 Gnb1; UniProt Q8CGK7 Gnal; UniProt P63213 Gng2. The Golf is made up of the alpha, beta, and gamma subunits. The beta and gamma subunits of the Gs protein are used because Gs is homologous to the Golf protein, and Gbolf and Ggolf could not be found.
- D1RGolf: symbol mw0b46978f_b522_4cde_97f0_574cd7dbbae7; initial 785.895; UniProt Q61616 Drd1; UniProt P62874 Gnb1; UniProt Q8CGK7 Gnal; UniProt P63213 Gng2. The Golf is made up of the alpha, beta, and gamma subunits. The beta and gamma subunits of the Gs protein are used because Gs is homologous to the Golf protein, and Gbolf and Ggolf could not be found.
- D1RDA: symbol mwdb9dc389_2bf0_4039_9f09_282f5511958b; initial 16.1001; CHEBI:18243; UniProt Q61616 Drd1
- D1R: symbol mwe2fc02e6_2684_4071_932a_f7a8bd13b2fe; initial 1194.3; UniProt Q61616 Drd1
- cAMP: symbol mw1c97b02d_169a_4eb8_bc84_1be57c51a255; initial 91.6468; CHEBI:17489
- Ca: symbol mwccd3a17c_e207_4663_9b16_327b78882497; initial 60; fixed; CHEBI:29108
- AC5: symbol mw724f1afe_8032_40ae_96ca_808ab7b8b943; initial 0.507494; UniProt P84309 Adcy5
- AC5GaolfGTP: symbol mwfe9ed415_d5af_469c_a549_d8981f1eb01f; initial 0.397626; CHEBI:15996; UniProt P84309 Adcy5; UniProt Q8CGK7 Gnal
- CaM: symbol mw4b358131_010c_4545_ac4a_13a6c8bc34c4; initial 7686.16; UniProt P62204 Calm1
- CaMCa2: symbol mw65a14789_ffcf_4bfd_9d53_d2eb2f4d0896; initial 316.776; CHEBI:29108; UniProt P62204 Calm1
- CaMCa4: symbol mw8a4a0733_64dd_4474_9aaf_7d750b27ae5b; initial 2.47081; CHEBI:29108; UniProt P62204 Calm1
- PDE4: symbol mw219e8fae_a38b_4620_8726_e6bd1829a351; initial 1531.99; UniProt Q01063 Pde4d
- PKA: symbol mwc783c5e7_7bc8_425a_9bb6_1f01d463365c; initial 1100.85; UniProt P05132 Prkaca; UniProt P68181 Prkacb; UniProt Q9DBC7 Prkar1a; UniProt P12849 Prkar1b
- PKAcAMP2: symbol mw74e54eed_0d25_4fb0_b677_1192f238c03b; initial 26.2312; CHEBI:17489; UniProt P05132 Prkaca; UniProt P68181 Prkacb; UniProt Q9DBC7 Prkar1a; UniProt P12849 Prkar1b
- PKAcAMP4: symbol mwffd5a553_8e03_443d_a67e_0cf39d03f89f; initial 0.831786; CHEBI:17489; UniProt P05132 Prkaca; UniProt P68181 Prkacb; UniProt Q9DBC7 Prkar1a; UniProt P12849 Prkar1b
- PKAreg: symbol mwcfcf2e7f_907a_4d25_812f_6c10a7293859; initial 72.0869; UniProt Q9DBC7 Prkar1a; UniProt P12849 Prkar1b
- PKAc: symbol mw68d3f409_9462_4515_8c07_bc105fa0eaf1; initial 11.5387; UniProt P05132 Prkaca; UniProt P68181 Prkacb
- PP2B: symbol mw25023179_9334_438e_bf3e_4e850f84406a; initial 5.40476; InterPro IPR006186; UniProt P63328 Ppp3ca; UniProt P48453 Ppp3cb; UniProt P48455 Ppp3cc; UniProt Q63810 Ppp3r1; UniProt Q63811 Ppp3r2. Protein phosphatase 2B is also known as calcineurin.
- PP2Bc: symbol mw4855b1cd_d7bc_4072_9736_dca30bbe448d; initial 194.503; UniProt P63328 Ppp3ca; UniProt P48453 Ppp3cb; UniProt P48455 Ppp3cc. Assuming PP2Bc refers to entire catalytic part and not just the gamma catalytic subunit.
- PP2BCaM: symbol mwfaf786e2_00b7_4e0c_b164_5aa1f4ef6356; initial 1380.87; InterPro IPR006186; UniProt P62204 Calm1; UniProt P63328 Ppp3ca; UniProt P48453 Ppp3cb; UniProt P48455 Ppp3cc; UniProt Q63810 Ppp3r1; UniProt Q63811 Ppp3r2
- PP2BCaMCa2: symbol mwd1171b65_ed6c_4413_bf47_5ed80038a7bd; initial 419.196; InterPro IPR006186; CHEBI:29108; UniProt P62204 Calm1; UniProt P63328 Ppp3ca; UniProt P48453 Ppp3cb; UniProt P48455 Ppp3cc; UniProt Q63810 Ppp3r1; UniProt Q63811 Ppp3r2
- DARPP32: symbol mw24435476_9c30_4878_b26f_4b3c5a0685c6; initial 37271.7; UniProt Q60829 Ppp1r1b
- PKAc*D32: symbol mw4179e1ff_9035_4c67_a67c_099e25beb9b0; initial 7.16775; UniProt P05132 Prkaca; UniProt P68181 Prkacb; UniProt Q60829 Ppp1r1b. D32 appears to be a shortened name for DARPP32 and is used instead of writing it out.
- D32p34: symbol mw2f3e9c55_e57f_416e_b4b1_cc49a26192c0; initial 0.678979; UniProt Q60829 Ppp1r1b. This appears to be a phosphorylated verison of D32, which is the shortened name for DARPP32 used in this model.
- B72PP2A: symbol mw522cacf1_5e61_4b95_8742_cf61cb824893; initial 860.232; InterPro IPR006186; UniProt Q76MZ3 Ppp2r1a; UniProt Q6P1F6 Ppp2r2a; UniProt P63330 Ppp2ca. This was assumed to be a modified version of PP2A. The three subunits of PP2A (alpha isoforms) are included.
- PKAc*B56PP2A: symbol mwe8cc261d_af39_4e88_8a65_a4994dcea2ff; initial 16.4097; InterPro IPR006186; UniProt P05132 Prkaca; UniProt P68181 Prkacb; UniProt Q76MZ3 Ppp2r1a; UniProt Q6P1F6 Ppp2r2a; UniProt P63330 Ppp2ca
- B56PP2Ap: symbol mw9417144e_14b1_40d9_bd4b_ccd9f4714305; initial 410.243; UniProt Q76MZ3 Ppp2r1a; UniProt Q6P1F6 Ppp2r2a; UniProt P63330 Ppp2ca. The B56 and p are assumed to be modifications of PP2A. hasPart is used instead of isVersionOf, since PP2A consists of multiple subunits.
- CDK5: symbol mw32351ce4_eaaf_4827_8efa_342224548d8a; initial 233.496; UniProt P49615 Cdk5
- PP1: symbol mw06380287_79c9_4f85_aed6_fa34e7bcdff1; initial 1493.11; InterPro IPR006186; UniProt P62137 Ppp1ca; UniProt Q9ERT9 Ppp1r1a. PP1 consists of one catalytic and one regulatory subunit. The alpha catalytic subunit and regulatory subunit A were used here.
- CDK5*D32: symbol mw0130a500_18e9_470f_9fac_70af44dc4a9e; initial 1566.5; UniProt P49615 Cdk5; UniProt Q60829 Ppp1r1b
- D32p75: symbol mw1184c368_03fc_435a_9086_dc6ed3067935; initial 8659.68; UniProt Q60829 Ppp1r1b
- PKAcD32p75: symbol mwb320746f_6a8c_4c8b_ae55_23db454339d8; initial 36.9708; UniProt P05132 Prkaca; UniProt P68181 Prkacb; UniProt Q60829 Ppp1r1b
- B72PPA2Ca: symbol mw3fcd1ec2_a459_49d4_89f7_361e276096d6; initial 51.6139; CHEBI:29108; UniProt Q76MZ3 Ppp2r1a; UniProt Q6P1F6 Ppp2r2a; UniProt P63330 Ppp2ca
- B56PP2Ap*D32p75: symbol mw3a3e53fb_bbbf_4433_9f75_a12610dbc312; initial 296.048; UniProt Q76MZ3 Ppp2r1a; UniProt Q6P1F6 Ppp2r2a; UniProt P63330 Ppp2ca; UniProt Q60829 Ppp1r1b
- B72PP2A*D32p75: symbol mw0459271f_3b39_40a4_948f_aed773482cfc; initial 805.334; UniProt Q76MZ3 Ppp2r1a; UniProt Q6P1F6 Ppp2r2a; UniProt P63330 Ppp2ca; UniProt Q60829 Ppp1r1b
- B72PP2ACa*D32p75: symbol mw9bfd7713_4c48_492c_8583_006bf1b54a1b; initial 44.696; CHEBI:29108; UniProt Q76MZ3 Ppp2r1a; UniProt Q6P1F6 Ppp2r2a; UniProt P63330 Ppp2ca; UniProt Q60829 Ppp1r1b
- PP1D32p34: symbol mwc57c3c2e_69d5_4336_aff5_d1f429420df2; initial 506.894; UniProt P62137 Ppp1ca; UniProt Q9ERT9 Ppp1r1a; UniProt Q60829 Ppp1r1b
- PP2Bc*D32p34: symbol mwcf1bb70c_9d0b_4e82_b58a_6f8e73208af9; initial 0.0240115; UniProt P63328 Ppp3ca; UniProt P48453 Ppp3cb; UniProt P48455 Ppp3cc; UniProt Q60829 Ppp1r1b
- B72PP2A*D32p34: symbol mwa9e7a93f_2393_4220_9ac8_79a02d068dc3; initial 224.646; UniProt Q76MZ3 Ppp2r1a; UniProt Q6P1F6 Ppp2r2a; UniProt P63330 Ppp2ca; UniProt Q60829 Ppp1r1b
- DA: symbol mwbe974953_e869_4622_b4a8_745555c8d7fd; initial 10; fixed; CHEBI:18243
- AMP: symbol mw9710c658_a2a1_4f49_b494_af109853f251; initial 0; fixed; CHEBI:16027
- AC5Ca: symbol mw7df45520_98cc_4c0b_91a7_c6e7297de98a; initial 0.0338357; CHEBI:29108; UniProt P84309 Adcy5
- AC5CaGaolfGTP: symbol mw42919ead_5972_4151_85ac_fcc88ca105a6; initial 0.0265277; CHEBI:29108; CHEBI:15996; UniProt P84309 Adcy5; UniProt Q8CGK7 Gnal
- AC5GaiGTP: symbol mw29ba9e7c_6865_4817_8775_be2dbc29651e; initial 1.70785; CHEBI:15996; UniProt P84309 Adcy5; UniProt B2RSH2 Gnai1
- AC5CaGaiGTP: symbol mwed1b3928_8d78_44d1_aee7_9d11d6437cfc; initial 0.113888; CHEBI:29108; CHEBI:15996; UniProt P84309 Adcy5; UniProt B2RSH2 Gnai1
- B56PP2A: symbol mw081c9f7b_011e_440f_971d_d0316d2a1e6c; initial 711.076; UniProt Q76MZ3 Ppp2r1a; UniProt Q6P1F6 Ppp2r2a; UniProt P63330 Ppp2ca
- B56PP2A*D32p75: symbol mwde741b91_d5bf_44a9_ad45_404d7259d051; initial 566.224; UniProt Q76MZ3 Ppp2r1a; UniProt Q6P1F6 Ppp2r2a; UniProt P63330 Ppp2ca; UniProt Q60829 Ppp1r1b
- B72PP2ACa*D32p34: symbol mw8825a609_0983_4fb4_a264_e2f7e43d17b3; initial 13.4787; CHEBI:29108; UniProt Q76MZ3 Ppp2r1a; UniProt Q6P1F6 Ppp2r2a; UniProt P63330 Ppp2ca; UniProt Q60829 Ppp1r1b
- PDE4*cAMP: symbol mwf46d3666_f0f3_4f05_9603_d7e6bb69005e; initial 468.007; CHEBI:17489; UniProt Q01063 Pde4d
- AC5GaolfGTPGaiGTP: symbol mwd794c746_c826_4ba1_9e09_a9d1e122d925; initial 0.000439136; CHEBI:15996; UniProt P84309 Adcy5; UniProt Q8CGK7 Gnal; UniProt B2RSH2 Gnai1
- AC5CaGaolfGTPGaiGTP: symbol mw2badefa3_32e8_4b66_9e69_245d9ec74e33; initial 2.92812e-05; CHEBI:29108; CHEBI:15996; UniProt P84309 Adcy5; UniProt Q8CGK7 Gnal; UniProt B2RSH2 Gnai1
- M4R: symbol mwf82770b9_766a_4c4e_851a_d76da19e8517; initial 1529.7; UniProt P32211 Chrm4
- M4RACh: symbol mw9d5c5c9d_301d_4e43_ba7b_7d21ccbdc2c2; initial 25.6501; CHEBI:15355; UniProt P32211 Chrm4
- M4RGi: symbol mwd86ce0dc_7329_4b27_9de0_ee6bffee3083; initial 214.723; UniProt P32211 Chrm4; UniProt B2RSH2 Gnai1; UniProt P62874 Gnb1; UniProt P63213 Gng2
- Gi: symbol mwd8ea533a_c66e_4de4_8c5c_0d4201d8c8a2; initial 1095.2; UniProt B2RSH2 Gnai1; UniProt P62874 Gnb1; UniProt P63213 Gng2. The Gi protein consists of three subunits: alpha, beta, and gamma. Alpha-1, beta-1, and gamma-2 were used because they are lowest numbers found on uniprot, although many different versions of the subunits exist.
- M4RAChGi: symbol mwe4e36b8e_18b8_4c76_bd46_13614b71da5c; initial 229.927; CHEBI:15355; UniProt P32211 Chrm4; UniProt B2RSH2 Gnai1; UniProt P62874 Gnb1; UniProt P63213 Gng2
- Gbgi: symbol mwb80e4fa1_4849_4ed5_b3b0_3e3025c61ad8; initial 460.154; UniProt P62874 Gnb1; UniProt P63213 Gng2
- GaiGDP: symbol mw9bcba6bc_9788_4f7f_afb5_1c8f3b33c3d1; initial 0.299805; CHEBI:17552; UniProt B2RSH2 Gnai1
- ACh: symbol mw3e1a2fbf_37b1_490c_9528_6cb6bbf11b21; initial 100; fixed; CHEBI:15355. The units of Acetyl-Choline (ACh) are in surface density instead (molecule/um^2) of volume density (mole/L) because there is a conflict for the second order binding to the receptor even when the original value of the rate constant is in volume units. The error is displayed as entities of different unitis cant be added. The solution was to express both the rate constant and the neurotransmitter in the same surface density units than the receptor. As Avogadro number is 6x10^23 and the conversion factor from L to um^3 is 10^15, 1mole/L equals 6x10^8 molecules/um^3. The original values of [ACh] an
- PDE10c: symbol mw1041345b_f015_436c_9eff_98211008aa1c; initial 0.230445; UniProt Q8CA95 Pde10a. PDE10c appears to be a modification of PDE10 and does not appear to be a different subunit or molecule. Thus, both are written as a version of PDE10a.
- PDE10: symbol mw3d9e6efb_8e12_49c9_a87f_e067914b951d; initial 246.931; UniProt Q8CA95 Pde10a. PDE10c appears to be a modification of PDE10 and does not appear to be a different subunit or molecule. Thus, both are written as a version of PDE10a.
- PDE10*cAMP: symbol mw6e845d87_603e_4463_874d_866f554303df; initial 452.609; CHEBI:17489; UniProt Q8CA95 Pde10a. PDE10c appears to be a modification of PDE10 and does not appear to be a different subunit or molecule. Thus, both are written as a version of PDE10a.
- PDE10c*cAMP: symbol mw1f3b8982_3b8c_42b6_8b0f_49b037cbda43; initial 0.228795; CHEBI:17489; UniProt Q8CA95 Pde10a. PDE10c appears to be a modification of PDE10 and does not appear to be a different subunit or molecule. Thus, both are written as a version of PDE10a.
- ATP: symbol mw46dccec6_6f0f_40f6_a10c_2f34ae7a005a; initial 5e+06; fixed; CHEBI:15422
- AC5GaolfGTPGaiGTP*ATP: symbol mw0a10f9cb_3f4b_4bfa_ace9_0ecd2bd74b5e; initial 0.109826; CHEBI:15996; CHEBI:15422; UniProt P84309 Adcy5; UniProt Q8CGK7 Gnal; UniProt B2RSH2 Gnai1
- AC5GaiGTP*ATP: symbol mw2075d2cf_955e_4150_98b8_847103c53845; initial 427.087; CHEBI:15996; CHEBI:15422; UniProt P84309 Adcy5; UniProt B2RSH2 Gnai1
- AC5GaolfGTP*ATP: symbol mw166e3335_56c3_41ef_af0f_b583860991c1; initial 99.5523; CHEBI:15996; CHEBI:15422; UniProt P84309 Adcy5; UniProt Q8CGK7 Gnal
- AC5*ATP: symbol mw7086a13a_619e_4069_b163_d8a05fc55f42; initial 126.888; CHEBI:15422; UniProt P84309 Adcy5
- AC5CaGaolfGTP*ATP: symbol mwbae3bd11_0ab4_4587_a931_9c5dc5e777ba; initial 6.6368; CHEBI:29108; CHEBI:15996; CHEBI:15422; UniProt P84309 Adcy5; UniProt Q8CGK7 Gnal
- AC5CaGaiGTP*ATP: symbol mw56dff932_134c_4d88_a611_daad00623fd0; initial 28.4724; CHEBI:29108; CHEBI:15996; CHEBI:15422; UniProt P84309 Adcy5; UniProt B2RSH2 Gnai1
- AC5CaGaolfGTPGaiGTP*ATP: symbol mw07c7392b_8d89_4b94_97c5_59f7e256b6f2; initial 0.00732171; CHEBI:29108; CHEBI:15996; CHEBI:15422; UniProt P84309 Adcy5; UniProt Q8CGK7 Gnal; UniProt B2RSH2 Gnai1
- AC5Ca*ATP: symbol mw619502c3_e319_4e29_a677_b2b5f74fc2cf; initial 8.45919; CHEBI:29108; CHEBI:15422; UniProt P84309 Adcy5
- PP1*AKAR3p: symbol mw2fde5e42_278d_484f_b4b5_5e53ac9fd85c; initial 0; UniProt P62137 Ppp1ca; UniProt Q9ERT9 Ppp1r1a. AKAR3 is a FRET-based A-kinase activity reporter, or a biosensor, developed by Allen and Zhang (2006). It was applied in Castro et al (2013) to measure PKA dynamics. In this model it is used to measure PKA dynamics in the D1+MSN model. AKAR3p is assumed to be the phosphorylated version of AKAR3.
- PKAc*AKAR3: symbol mw8574bd14_b18a_4a80_ba13_7c988ed786b6; initial 0; UniProt P05132 Prkaca; UniProt P68181 Prkacb. AKAR3 is a FRET-based A-kinase activity reporter, or a biosensor, developed by Allen and Zhang (2006). It was applied in Castro et al (2013) to measure PKA dynamics. In this model it is used to measure PKA dynamics in the D1+MSN model. AKAR3p is assumed to be the phosphorylated version of AKAR3.
- totalActivePKA: initial 35.1161; fixed; CHEBI:17489; UniProt P05132 Prkaca; UniProt P68181 Prkacb; UniProt Q9DBC7 Prkar1a; UniProt P12849 Prkar1b

Reactions
1. revreaction_1: D1RGolf + DA <=> D1RDAGolf
   rate = mw26af457f_7462_4410_a392_e0bbb6071ea5 * (mw3fc2c1ed_0097_4f7f_bcd5_904dc6ad5a56 * mw0b46978f_b522_4cde_97f0_574cd7dbbae7 * mwbe974953_e869_4622_b4a8_745555c8d7fd - mw858f28f3_086a_436b_ba23_4fc7372c8884 * mw6b2f1c44_e0be_4406_bcef_ad5061d519e4)
   Reactome R-MMU-390835, GO:0001664
2. revreaction_2: D1RDA + Golf <=> D1RDAGolf
   rate = mw26af457f_7462_4410_a392_e0bbb6071ea5 * (mwb17941e5_1ad5_42b9_98c6_e62b1a697dbb * mwdb9dc389_2bf0_4039_9f09_282f5511958b * mw351f6cee_3e64_4b8e_8e60_24b1aca99a92 - mw8e4e88b6_60b3_43bd_8f5c_923712ee64ea * mw6b2f1c44_e0be_4406_bcef_ad5061d519e4)
   GO:0007212, GO:0032795
3. revreaction_3: D1R + Golf <=> D1RGolf
   rate = mw26af457f_7462_4410_a392_e0bbb6071ea5 * (mw448bd49f_40ad_46c9_81f6_3494057dc37d * mwe2fc02e6_2684_4071_932a_f7a8bd13b2fe * mw351f6cee_3e64_4b8e_8e60_24b1aca99a92 - mwa466eec8_9bc0_44d5_8027_d5925b378429 * mw0b46978f_b522_4cde_97f0_574cd7dbbae7)
   GO:0031748, GO:0032795
4. revreaction_4: D1R + DA <=> D1RDA
   rate = mw26af457f_7462_4410_a392_e0bbb6071ea5 * (mwdad9965c_2334_481f_8544_f1a81385a28e * mwe2fc02e6_2684_4071_932a_f7a8bd13b2fe * mwbe974953_e869_4622_b4a8_745555c8d7fd - mwc23d8bf6_2a60_4760_8bf5_c1bab432ab52 * mwdb9dc389_2bf0_4039_9f09_282f5511958b)
   Reactome R-MMU-390835
5. revreaction_5: M4R + Gi <=> M4RGi
   rate = mw26af457f_7462_4410_a392_e0bbb6071ea5 * (mwffa5af7e_9155_4942_9424_cd94ac5018ed * mwf82770b9_766a_4c4e_851a_d76da19e8517 * mwd8ea533a_c66e_4de4_8c5c_0d4201d8c8a2 - mw0060906c_a035_468c_aa1c_130959bcf15a * mwd86ce0dc_7329_4b27_9de0_ee6bffee3083)
   GO:0033130, GO:0032795
6. revreaction_6: M4RACh + Gi <=> M4RAChGi
   rate = mw26af457f_7462_4410_a392_e0bbb6071ea5 * (mw71a5a1e9_f803_46d7_bf5e_a4965ceef2e0 * mw9d5c5c9d_301d_4e43_ba7b_7d21ccbdc2c2 * mwd8ea533a_c66e_4de4_8c5c_0d4201d8c8a2 - mw13378d99_aa94_4d9d_a73e_9ec3830b6212 * mwe4e36b8e_18b8_4c76_bd46_13614b71da5c)
   Reactome R-MMU-749456, GO:0032795, GO:0016907
7. revreaction_7: ACh + M4RGi <=> M4RAChGi
   rate = mw26af457f_7462_4410_a392_e0bbb6071ea5 * (mw066c69e2_66da_4621_9180_bce71b7077c3 * mw3e1a2fbf_37b1_490c_9528_6cb6bbf11b21 * mwd86ce0dc_7329_4b27_9de0_ee6bffee3083 - mwefa9bb47_f13f_4a21_a62d_a4debcf7b52b * mwe4e36b8e_18b8_4c76_bd46_13614b71da5c)
   GO:0031789
8. revreaction_8: ACh + M4R <=> M4RACh
   rate = mw26af457f_7462_4410_a392_e0bbb6071ea5 * (mw80292f32_fd53_4b5d_872a_e21c2d90c52a * mw3e1a2fbf_37b1_490c_9528_6cb6bbf11b21 * mwf82770b9_766a_4c4e_851a_d76da19e8517 - mwce0df80f_1563_453d_b33d_a88f6b2c93b7 * mw9d5c5c9d_301d_4e43_ba7b_7d21ccbdc2c2)
   Reactome R-MMU-390673
9. revreaction_9: AC5 + GaolfGTP <=> AC5GaolfGTP
   rate = mw26af457f_7462_4410_a392_e0bbb6071ea5 * (mw0a255671_d9ca_4384_a153_ce17e1111453 * mw724f1afe_8032_40ae_96ca_808ab7b8b943 * mw8e34c23f_1891_4dc9_8f97_dc2f12a1706c - mwcd307ee9_33da_4303_9c28_644ad2d1630c * mwfe9ed415_d5af_469c_a549_d8981f1eb01f)
   Reactome R-MMU-170672
10. revreaction_10: AC5 + Ca <=> AC5Ca
   rate = mw26af457f_7462_4410_a392_e0bbb6071ea5 * (mwe737a297_e5be_46ed_af75_ccc7428c3977 * mw724f1afe_8032_40ae_96ca_808ab7b8b943 * mwccd3a17c_e207_4663_9b16_327b78882497 - mwddcb8d81_9f5a_457e_a54c_a0c1b1f29f0b * mw7df45520_98cc_4c0b_91a7_c6e7297de98a)
   GO:0008179, GO:0005509
11. revreaction_11: AC5Ca + GaolfGTP <=> AC5CaGaolfGTP
   rate = mw26af457f_7462_4410_a392_e0bbb6071ea5 * (mw0a255671_d9ca_4384_a153_ce17e1111453 * mw7df45520_98cc_4c0b_91a7_c6e7297de98a * mw8e34c23f_1891_4dc9_8f97_dc2f12a1706c - mwcd307ee9_33da_4303_9c28_644ad2d1630c * mw42919ead_5972_4151_85ac_fcc88ca105a6)
   GO:0007189
12. revreaction_12: GaiGTP + AC5Ca <=> AC5CaGaiGTP
   rate = mw26af457f_7462_4410_a392_e0bbb6071ea5 * (mw1ef56a9a_9d9b_4490_8fcd_53b7e50bf5d6 * mwa2c44a01_28c9_4dbd_b034_364f9b5b6cc3 * mw7df45520_98cc_4c0b_91a7_c6e7297de98a - mw6ae3f7a6_bf58_475e_930e_6bf7a79f3761 * mwed1b3928_8d78_44d1_aee7_9d11d6437cfc)
   GO:0007193
13. revreaction_13: GaiGTP + AC5 <=> AC5GaiGTP
   rate = mw26af457f_7462_4410_a392_e0bbb6071ea5 * (mw1ef56a9a_9d9b_4490_8fcd_53b7e50bf5d6 * mwa2c44a01_28c9_4dbd_b034_364f9b5b6cc3 * mw724f1afe_8032_40ae_96ca_808ab7b8b943 - mw6ae3f7a6_bf58_475e_930e_6bf7a79f3761 * mw29ba9e7c_6865_4817_8775_be2dbc29651e)
   GO:0007193
14. revreaction_14: GaiGTP + AC5GaolfGTP <=> AC5GaolfGTPGaiGTP
   rate = mw26af457f_7462_4410_a392_e0bbb6071ea5 * (mwc52aebc2_571c_4f96_84ee_0613ae73db89 * mwa2c44a01_28c9_4dbd_b034_364f9b5b6cc3 * mwfe9ed415_d5af_469c_a549_d8981f1eb01f - mw9330e49a_b214_4807_b614_4241a4a12c43 * mwd794c746_c826_4ba1_9e09_a9d1e122d925)
   GO:0007193, GO:0007189
15. revreaction_15: GaiGTP + AC5CaGaolfGTP <=> AC5CaGaolfGTPGaiGTP
   rate = mw26af457f_7462_4410_a392_e0bbb6071ea5 * (mwc52aebc2_571c_4f96_84ee_0613ae73db89 * mwa2c44a01_28c9_4dbd_b034_364f9b5b6cc3 * mw42919ead_5972_4151_85ac_fcc88ca105a6 - mw9330e49a_b214_4807_b614_4241a4a12c43 * mw2badefa3_32e8_4b66_9e69_245d9ec74e33)
   GO:0007193, GO:0007189